Single Nucleotide Polymorphisms in MicroRNA Binding Sites of Oncogenes: Implications in Cancer and Pharmacogenomics
Single Nucleotide Polymorphisms in MicroRNA Binding Sites of Oncogenes: Implications in Cancer and Pharmacogenomics. Mayakannan Manikandan, et al. OMICS. 2014 Feb 1;18(2):142-154. PMC3920756, F6

KEGG Pathways in Cancer–hs05200, mapped with the proto-oncogenes harboring miR-TS-SNP. This figure highlights the 10 proto-oncogenes that mapped to KEGG Pathways in Cancer–hs05200. Among the miR-TS-SNPs that disrupt the binding of miRNAs to these oncogenes, the occurrence of a single SNP is enough to activate the cancer pathway. Figure developed by WebGestalt KEGG enrichment analysis tool.

Possible Homo sapiens genes, matched automatically to the figure's text: AR, APC, MAL
